Text mining of the figure suggests these Homo sapiens genes: TGFBR1, TGFBR2, GRB2, BACH1, ZEB1, MYC, CDH1, CDH2, HMGA2

Caption: TGFβ mediated EMT drives the transcription factors SNAIL1 and TWIST to induce the first layer of the core regulatory network. ZEB1 is then induced by SNAIL1 and TWIST, which jointly leads to loss of E-cadherin expression, increased expression of N-cadherin (mesenchymal marker), and an increased expression of matrix metalloproteinases (MMPs), which promote invasiveness and metastasis. MicroRNAs act to repress these transcription factors for preventing EMT, which are themselves repressed by SNAIL1 and ZEB1. The MAP Kinase pathway, mediated by tyrosine receptor kinases (TRK), interacts with the core network to indirectly increase SNAIL1 expression. This pathway also participates in a feedback loop with BACH1 and RKIP. Circles represent proteins and transcription factors. MicroRNAs are indicated by stem-loops. Connecting edges between intermediates indicate co-facilitation of an interaction while dashed interactions are composed of multiple sequential interactions. The MAPK pathway is designated by the dashed box in the cytoplasm.
Paper: Towards control of cellular decision-making networks in the epithelial-to-mesenchymal transition. Jorge Gómez Tejeda Zañudo, et al. Phys Biol. 2019 Mar 7;16(3):031002-031002. PMC6405305, Figure 1:
Pathway figure: Towards control of cellular decision-making networks in the epithelial-to-mesenchymal transition
